Auraviketone (cpd09169) in ModelSEED biochemistry

formula C21H16O8, charge 0, mass 396.0; SMILES COC(=O)C1c2cc3c(c(O)c2C(=O)C[C@@]1(C)O)C(=O)c1c(O)cccc1C3=O; InChIKey NIJCZTKHKOATFT-CAWMZFRYSA-N

KEGG C12417

Formed in:
- Auramycinone => 2 H+ + Auraviketone (rxn04510, EC 1.1.1.-)
- NAME <=> Auraviketone (rxn07141, EC 5.5.1.23)
Consumed in:
- NADPH + H+ + Auraviketone <=> NADP + Auramycinone (rxn39747)